Regulator: RAB32
Type: protein
Organism: Homo sapiens
Identifier: Q13637
Protein name: Ras-related protein Rab-32

Targets:
1. RAB32 up-regulates the activity of AP-1 complex (complex) by relocalization. PMID 23247405
2. RAB32 up-regulates the activity of AP-3 complex (complex) by relocalization. PMID 23247405
3. RAB32 up-regulates the activity of BLOC-2 (complex) by relocalization. PMID 23247405
4. RAB32 up-regulates the activity of Neuronal AP-3 (complex) by relocalization. PMID 23247405